SBML model, repository KevinJChen/cellcollective: VEGF Pathway of Drosophila Signaling Pathway

Publication: PMID 23868318

A limited number of signalling pathways are involved in the specification of cell fate during the development of all animals. Several of these pathways were originally identified in Drosophila. To clarify their roles, and possible cross-talk, we have built a logical model for the nine key signalling pathways recurrently used in metazoan development. In each case, we considered the associated ligands, receptors, signal transducers, modulators, and transcription factors reported in the literature. Implemented using the logical modelling software GINsim, the resulting models qualitatively recapitulate the main characteristics of each pathway, in wild type as well as in various mutant situations (e.g. loss-of-function or gain-of-function). These models constitute pluggable modules that can be used to assemble comprehensive models of complex developmental processes. Moreover, these models of Drosophila pathways could serve as scaffolds for more complicated models of orthologous mammalian pathways. Comprehensive model annotations and GINsim files are provided for each of the nine considered pathways. (Fig3C from the paper)

Compartments: extracellular; cytosol

Species
- Pvf1: symbol S_1; in extracellular; fixed. Vascular endothelial growth factor 1. UniProt ID: Q9VWP6 Gene Name: Pvf1 Ge
- Pvf3: symbol S_3; in extracellular; fixed. Vascular endothelial growth factor 3 UniProt ID: Q9VM39 Gene Name: Pvf3
- Pvf2: symbol S_7; in extracellular; fixed. Vascular endothelial growth factor 2 UniProt ID: Q9VM43 Gene Name: Pvf2
- msk: symbol S_9; in extracellular; fixed. RPS6KA4 = ribosomal protein S6 kinase, 90kDa, polypeptide 4 UniProt ID: A0PJF8
- Sty: symbol S_10; in extracellular; fixed. Sprouty Protein UniProt ID: O44783 Gene Name: sty Gene ID: 38424
- Ksr: symbol S_13; in extracellular; fixed. Protein Kinase Suppressor of RAS UniProt ID: Q24171 Gene Name: ksr Gene ID: 4066
- Src42: symbol S_15; in extracellular; fixed. Src oncogene Gene Name: Src42A Gene ID: 35524
- CNK: symbol S_18; in extracellular; fixed. Connector Enhancer of KSR (CNK) UniProt ID: Q7KNQ9 Gene Name: cnk Gene ID: 36952
- Pvr: symbol S_2; in cytosol; initial 0; levels 0-1. Vascular endothelial growth receptor UniProt ID: B6IDV6 Gene Name: Pvr Gene ID: 341
- Raf: symbol S_4; in cytosol; initial 0; levels 0-1. RAF1 = v-raf-1 murine leukemia viral oncogene homolog 1
- Targets: symbol S_5; in cytosol; initial 0; levels 0-1. Target nodes from the paper [1]
- Dsor1: symbol S_6; in cytosol; initial 0; levels 0-1. Downstream of RAF1 (DSOR1) UniProt ID: X2JAZ3 Gene Name: Dsor1 Gene ID: 31872
- Aop: symbol S_8; in cytosol; initial 0; levels 0-1. transcriptional Co-repressor Anterior Open
- Drk: symbol S_11; in cytosol; initial 0; levels 0-1. Downstream of receptor kinase (DRK) UniProt ID: Q08012 Gene Name: drk Gene ID: 3649
- Rl: symbol S_12; in cytosol; initial 0; levels 0-1. RL (Rolled/MAPK) mitogen-activated protein kinase ERK-A UniProt ID: P40417
- Ras: symbol S_14; in cytosol; initial 0; levels 0-1. Raspberry Ras-like protein 2 (RAS) UniProt ID: P04388 Gene Name: ras
- Pnt: symbol S_16; in cytosol; initial 0; levels 0-1. Pointed (PNT) UniProt ID: B4HFD9 Gene Name: pnt
- Sos: symbol S_17; in cytosol; initial 0; levels 0-1. SOS1 = son of sevenless homolog 1 (Drosophila) UniProt ID: Q07889 Gene Name: SOS1

Logical rules
- Pvr: level 1 if S_1 = 1 or S_7 = 1 or S_3 = 1; otherwise 0
   inputs: Pvf2 (activates), Pvf3 (activates), Pvf1 (activates)
   Three genes in the Drosophila genome code for PVR ligands: PVF1, PVF2, and PVF3. [1, 2]
- Raf: level 1 if S_14 = 1 and S_18 = 1 and S_13 = 1 and S_15 = 1; otherwise 0
   inputs: CNK (activates), Ksr (activates), Ras (activates), Src42 (activates)
   CNK activates RAF [1]. Src42 activates RAF [1]. Ksr activates RAF [1, 2]. Ras activates RAF [1, 2].
- Targets: level 1 if S_16 = 1 and not (S_8 = 1); otherwise 0
   inputs: Aop (inhibits), Pnt (activates)
   Pnt positively regulates Targets [1]. Aop negatively  regulates Targets [1].
- Dsor1: level 1 if S_4 = 1; otherwise 0
   inputs: Raf (activates)
   Raf positively regulates DSOR1 [1, 2]
- Aop: level 1 if not (S_12 = 1); otherwise 0
   inputs: Rl (inhibits)
   Rl inhibits Aop [1, 2]
- Drk: level 1 if S_2 = 1; otherwise 0
   inputs: Pvr (activates)
   Pvr activates Drk [1].
- Rl: level 1 if S_6 = 1 and S_9 = 1; otherwise 0
   inputs: msk (activates), Dsor1 (activates)
   msk activates Rl [1]. Dsor1 activates Rl [1, 2]
- Ras: level 1 if S_17 = 1 and not (S_10 = 1); otherwise 0
   inputs: Sty (inhibits), Sos (activates)
   Sos positively regulates Ras [1]. Sty negatively regulates Ras [1].
- Pnt: level 1 if S_12 = 1; otherwise 0
   inputs: Rl (activates)
   R1 positively regulates Pnt [1, 2, 3, 4, 5, 6, 7, 8, 9, 10]
- Sos: level 1 if S_11 = 1; otherwise 0
   inputs: Drk (activates)
   Drk positively regulates sos [1]